A biosynthetic gene cluster
Organism: Mycobacterium marinum M (NCBI taxon 216594)
Biosynthetic class: PKS
Locus: CP000854.1, positions 2992146-3011664
Annotation: completeness unknown, quality questionable.

Genes, in cluster order
- pks10 (MMAR_2470, ACC40920.1; 353 aa, + strand): chalcone synthase, Pks10. predicted role: biosynthetic; domains Chal_sti_synt_N, Chal_sti_synt_C
- pks7 (MMAR_2471, ACC40921.1; 2120 aa, + strand): polyketide synthase Pks7. predicted role: biosynthetic; domain order PKS_KS(Modular-KS) - PKS_AT - PKS_DH - PKS_ER - PKS_KR - ACP
- pks8 (MMAR_2472, ACC40922.1; 2114 aa, + strand): polyketide synthase, Pks8. predicted role: biosynthetic; domain order PKS_Docking_Nterm - PKS_KS(Modular-KS) - PKS_AT - PKS_DH - PKS_ER - PKS_KR - PKS_PP - PKS_Docking_Cterm
- pks9 (MMAR_2473, ACC40923.1; 1029 aa, + strand): polyketide synthase Pks9. predicted role: biosynthetic; domain order PKS_KS(Modular-KS) - PKS_AT - ACP - PKS_Docking_Cterm
- pks11_1 (MMAR_2474, ACC40924.1; 353 aa, + strand): chalcone synthase, Pks11_1. predicted role: biosynthetic; domains Chal_sti_synt_N, Chal_sti_synt_C
- cyp139A3 (MMAR_2475, ACC40925.1; 433 aa, - strand): cytochrome P450 139A3 Cyp139A3. predicted role: biosynthetic, additional; domains p450

References: PMID 29695799

This cluster makes methylated alkyl-resorcinol, methylated acyl-phloroglucinol (MIBiG BGC0001665).

Compounds
- methylated alkyl-resorcinol
- methylated acyl-phloroglucinol